Organism: Homo sapiens
Source: TRRUST v2
Content: regulatory links found by sentence-based text mining and checked by hand

Activated targets (2):
- SLC2A1 (solute carrier family 2 member 1): PMID 22991226
- YY1 (YY1 transcription factor): PMID 18632988

Repressed targets (5):
- WT1 (WT1 transcription factor): PMID 18064385
- SLC2A4 (solute carrier family 2 member 4): PMID 22991226, 23899560
- FGF2 (fibroblast growth factor 2): PMID 19351956
- MEF2A (myocyte enhancer factor 2A): PMID 15194749, 10748098
- SLIT2 (slit guidance ligand 2): PMID 19351956

Targets, direction not stated (1):
- IGF2 (insulin like growth factor 2): PMID 19666599

Transcription factor: HDAC5 (histone deacetylase 5)
